Testosterone glucuronide (cpd08016) in ModelSEED biochemistry

formula C25H35O8, charge -1, mass 463.0; SMILES C[C@]12CC[C@H]3[C@@H](CC=C4CC(=O)CC[C@@]43C)[C@@H]1CC[C@@H]2O[C@@H]1O[C@H](C(=O)[O-])[C@@H](O)[C@H](O)[C@H]1O; InChIKey OLPVDJDSQBQRSW-HMAFJQTKSA-M

Synonyms: 3-oxoandrost-4-en-17beta-yl beta-D-glucopyranosiduronate; Testosterone 17beta-(beta-D-glucuronide); testosterone 17-O-(beta-D-glucuronate)

KEGG C11134; ChEBI 136639; BiGG tststeroneglc

Formed in:
- UDPglucuronate + Testosterone <=> UDP + H+ + Testosterone glucuronide (rxn01812, EC 2.4.1.17)
Consumed in:
- 3-phosphoadenylylsulfate + Testosterone glucuronide <=> Adenosine 3-5-bisphosphate + H+ + testosterone 17-O-(3-sulfo-beta-D-glucuronate) (rxn56576)